Organism: Homo sapiens

Regulation collected from pathway and interaction resources:
ABL1 (Tyrosine-protein kinase ABL1) acts on [this gene product] [Lit-BM-17, PhosphoPoint; PMID 8943360]
AR (Androgen receptor) regulates transcription of [this gene product] [HTRIdb; PMID 20610535]
FOXP3 (Forkhead box protein P3) regulates transcription of [this gene product] [HTRIdb; PMID 20554955]
Binding partners, no direction known: BMI1 [HINT, InnateDB, IntAct; PMID 33961781, 34316702, 24457600]; E2F2 [HPRD, Lit-BM-17, SPIKE, Wang; PMID 12411495, 16189514]; E2F3 [HPRD, Lit-BM-17, Wang; PMID 12411495]; E2F6 [HINT, HPRD, IntAct, Lit-BM-17, SPIKE; PMID 11171983, 33961781, 12411495, 26186194, 27705803, 16189514]; FADD [HPRD, SPIKE; PMID 11395500, 16189514]; FUS [HINT, IntAct; PMID 34316702, 32814053]; GABPB1 [HPRD, Lit-BM-17; PMID 11953439]; MDM2 [IntAct, Lit-BM-17, SPIKE; PMID 19098711]; RING1 [HINT, HPRD, HuRI, IntAct, Lit-BM-17, SPIKE; PMID 10369680, 16943429, 17070805, 30217970, 33961781, 34133714, 34316702, 35271311, 16189514, 25416956, 32296183, 22325352, 26186194, 27705803]; RNF2 [DIP, HINT, HPRD, HuRI, InnateDB, IntAct; PMID 20696397, 16943429, 26496610, 33961781, 34316702, 10369680, 17070805, 24457600, 32296183]; TP53 [HINT, IntAct, SPIKE; PMID 19098711, 34316702]; UBC [HINT, IntAct, Lit-BM-17, SPIKE; PMID 17070805, 29320735]; YY1 [HINT, HPRD, Lit-BM-17, SPIKE, Wang; PMID 10369680, 11953439, 16189514]

Intercellular roles and location: intracellular
SignaLink pathways: Receptor tyrosine kinase

Target: RYBP
Identifier: Q8N488
Protein name: RING1 and YY1-binding protein